# SOD1
Organism: Homo sapiens
Identifier: P00441
Protein name: Superoxide dismutase [Cu-Zn]

Regulation collected from pathway and interaction resources:
- CCS (Copper chaperone for superoxide dismutase) activates SOD1 [ACSN, HINT, HPRD, IntAct, Wang; PMID 9726962, 10677207, 12968035, 22508683, 26496610, 30735496, 33961781]
- CHEK2 (Serine/threonine-protein kinase Chk2) activates SOD1 [REACH, SIGNOR; PMID 24647101, 30576923]
- DIP2A (Disco-interacting protein 2 homolog A) activates SOD1 [SIGNOR; PMID 33781892]
- KARS1 (Lysine--tRNA ligase) acts on SOD1 [HPRD, SPIKE; PMID 18715867]
- MARCHF5 (E3 ubiquitin-protein ligase MARCHF5) inhibits SOD1 [SIGNOR; PMID 19741096]
- MIF (Macrophage migration inhibitory factor) inhibits SOD1 [SIGNOR; PMID 29371591]
- MTOR (Serine/threonine-protein kinase mTOR) acts on SOD1 [PhosphoSite; PMID 29727620]
- SQSTM1 (Sequestosome-1) inhibits SOD1 [SIGNOR; PMID 19765191]
- Signalling regulators without a cited paper, each inhibits SOD1: AKT1 [Cui2007, Wang]; AMFR, ATF3, TNF [Wang]
- Signalling regulators without a cited paper, each activates SOD1: ESR1, FOXA1, NCOA3, PTK2B [Wang]
- Signalling regulators without a cited paper, each acts on SOD1: SSR4 [SPIKE]
- SP1 (Transcription factor Sp1) activates (majority of sources) or inhibits SOD1 [DoRothEA-A, ExTRI, HTRI, HTRIdb, NTNU.Curated, RegNetwork, SIGNOR, TFactS, TRED, TRRD, TRRUST, DoRothEA confidence A; PMID 11724400, 18586551, 18608091, 21056687, 24946209, 8921911, 9867871]
- PPARG (Peroxisome proliferator-activated receptor gamma) induces transcription of SOD1 [ExTRI, GEREDB, NTNU.Curated; PMID 15590897, 16951334, 17337254, 19535992]
- NFE2L2 (Nuclear factor erythroid 2-related factor 2) induces transcription of SOD1 [ExTRI, SIGNOR, TRRUST, DoRothEA confidence D; PMID 22245129, 22493435, 24417315]
- CEBPA (CCAAT/enhancer-binding protein alpha) induces transcription of SOD1 [ExTRI, NTNU.Curated, PAZAR, RegNetwork, TRED, DoRothEA confidence A; PMID 9013901, 9426001]
- EGR1 (Early growth response protein 1) induces transcription of SOD1 [ExTRI, GEREDB, PAZAR, RegNetwork, SIGNOR, TFactS, TRED, TRRUST, DoRothEA confidence A; PMID 12517959, 9867871]
- ELK1 (ETS domain-containing protein Elk-1) induces transcription of SOD1 [DoRothEA-reviews, ExTRI, NTNU.Curated, DoRothEA confidence A; PMID 10191264, 19687146]
- PPARD (Peroxisome proliferator-activated receptor delta) induces transcription of SOD1 [GEREDB, SIGNOR, TRRUST, DoRothEA confidence D; PMID 18048767, 20075336]
- BTG2 (Protein BTG2) induces transcription of SOD1 [SIGNOR; PMID 22493435]
- CEBPD (CCAAT/enhancer-binding protein delta) induces transcription of SOD1 [GEREDB, SIGNOR, TRRUST, DoRothEA confidence D; PMID 20385105]
- ESR1 (Estrogen receptor) regulates transcription of SOD1 [HTRIdb; PMID 18414489]
- FOSB+JUN complex induces transcription of SOD1 [ExTRI, NTNU.Curated; PMID 18586551]
- FOSB+JUNB complex induces transcription of SOD1 [ExTRI, NTNU.Curated; PMID 18586551]
- FOSB+JUND complex induces transcription of SOD1 [ExTRI, NTNU.Curated; PMID 18586551]
- FOSL1+JUN complex induces transcription of SOD1 [ExTRI, NTNU.Curated; PMID 18586551]
- FOSL1+JUNB complex induces transcription of SOD1 [ExTRI, NTNU.Curated; PMID 18586551]
- FOSL1+JUND complex induces transcription of SOD1 [ExTRI, NTNU.Curated; PMID 18586551]
- FOSL2+JUN complex induces transcription of SOD1 [ExTRI, NTNU.Curated; PMID 18586551]
- FOSL2+JUNB complex induces transcription of SOD1 [ExTRI, NTNU.Curated; PMID 18586551]
- FOSL2+JUND complex induces transcription of SOD1 [ExTRI, NTNU.Curated; PMID 18586551]
- FOS+JUN complex induces transcription of SOD1 [ExTRI, NTNU.Curated; PMID 18586551]
- FOS+JUNB complex induces transcription of SOD1 [ExTRI, NTNU.Curated; PMID 18586551]
- FOS+JUND complex induces transcription of SOD1 [ExTRI, NTNU.Curated; PMID 18586551]
- FOXO3 (Forkhead box protein O3) induces transcription of SOD1 [ExTRI, HOCOMOCO, KEGG, DoRothEA confidence C; PMID 18195003]
- JUN complex induces transcription of SOD1 [ExTRI, NTNU.Curated; PMID 18586551]
- JUN (Transcription factor Jun) induces transcription of SOD1 [NTNU.Curated, RegNetwork, TRED, DoRothEA confidence D; PMID 18586551]
- JUNB complex induces transcription of SOD1 [ExTRI, NTNU.Curated; PMID 18586551]
- JUNB+JUND complex induces transcription of SOD1 [ExTRI, NTNU.Curated; PMID 18586551]
- JUND complex induces transcription of SOD1 [ExTRI, NTNU.Curated; PMID 18586551]
- JUN+JUNB complex induces transcription of SOD1 [ExTRI, NTNU.Curated; PMID 18586551]
- JUN+JUND complex induces transcription of SOD1 [ExTRI, NTNU.Curated; PMID 18586551]
- KLF4 (Krueppel-like factor 4) represses transcription of SOD1 [ExTRI, NTNU.Curated, SIGNOR, TRRUST, DoRothEA confidence D; PMID 23370975]
- MSX2 (Homeobox protein MSX-2) induces transcription of SOD1 [TRRUST, DoRothEA confidence D; PMID 22824755]
- MTF1 (Metal regulatory transcription factor 1) induces transcription of SOD1 [GEREDB, SIGNOR, TRRUST, DoRothEA confidence D; PMID 15378601]
- WT1 (Wilms tumor protein) induces transcription of SOD1 [ExTRI, RegNetwork, SIGNOR, TRED, DoRothEA confidence D; PMID 9867871]
- YY1 (Transcriptional repressor protein YY1) induces transcription of SOD1 [ExTRI, NTNU.Curated; PMID 10191264]
- hsa-miR-377-3p targets the mRNA of SOD1 [miRTarBase; PMID 18716028]
- hsa-miR-6823-5p targets the mRNA of SOD1 [miRTarBase; PMID 33649776]
- Phosphorylation at Thr40 by MTOR [PhosphoSite]
- Phosphorylation at Ser60 by CHEK2 [REACH, SIGNOR; PMID 24647101, 30576923]
- Phosphorylation at Ser99 by CHEK2 [REACH, SIGNOR; PMID 24647101, 30576923]
- Binding partners, no direction known: CAT [KEGG, Wang]; EIF4EBP2 [KEGG]; HSPA4 [BioGRID, Lit-BM-17; PMID 17992192, 15198682, 15358145]; PARK7 [BioGRID, Lit-BM-17; PMID 20406884, 24947010]; RNF19A [BioGRID, HINT, HPRD; PMID 17666395, 12145308]; SOD1 [BioGRID, DIP, HINT, HPRD, IntAct, Lit-BM-17; PMID 22993064, 38511674, 17592131, 19022905, 19171884, 19369197, 19828437, 21257910, 10924104, 11952792, 12441104, 12649272, 12729761, 12754496, 12963370, 1463506, 15056757, 16291742, 16406071, 17070542, 17092942, 17548825, 17888947, 18378676, 19227972, 19800308, 20052996, 20067275, 20515040, 20693657, 22471402, 22804629, 22984565, 23278398, 23431167, 23612299, 23831581, 23919400, 25296320, 25433341, 26392565, 26643113, 27667694, 27783493, 28533431, 28760994, 29453800, 29679384, 29703933, 30286701, 30429951, 30735496, 31999698, 32139772, 32862101, 35715417, 36224351, 37204819, 38289969, 38802492, 8351519, 9294870, 9541385, 24691167]

Intercellular roles and location: ecm, extracellular, intracellular
SIGNOR pathways: Autophagy
NetPath pathways: Advanced glycation end-products (AGE/RAGE); Interleukin-1 (IL-1)